13-hydroperoxylinolenic acid
Rattus norvegicus, Comparative Toxicogenomics Database, MeSH C025998

Effects on cell and tissue processes:
- 13-hydroperoxylinolenic acid results in increased membrane lipid catabolic process, in Microsomes, Liver (PMID 6860707)
- NAD inhibits the reaction [13-hydroperoxylinolenic acid results in increased membrane lipid catabolic process], in Microsomes, Liver (PMID 6860707)
- NADP inhibits the reaction [13-hydroperoxylinolenic acid results in increased membrane lipid catabolic process], in Microsomes, Liver (PMID 6860707)
